3,4-dihydroxybenzoate biosynthesis in Aspergillus oryzae (strain ATCC 42149 / RIB 40) (Yellow koji mold)

Class: Aromatic compound metabolism

Sub-pathway: 3,4-dihydroxybenzoate from 3-dehydroquinate
Step 1 of 2: Catabolic 3-dehydroquinase, gene qutE, UniProt Q2U2Z2, EC 4.2.1.10
  3-dehydroquinate = 3-dehydroshikimate + H2O [RHEA:21096]
  Evidence for the pathway: by sequence model
